Candidate Homo sapiens genes, from OCR of the figure and alias matching: MYC, GPI, ITK, SH2D3A, SLC20A2, EDDM3A, RTN2, BCAR3

Caption: Molecular mechanism of AMF symbiotic relationship with the host plant. The diagram depicts how the myc factors facilitate the association. CCaMK – calcium and calmodulin-dependent protein kinase; CO – chitin oligomers; DMI – doesn’t make infection, LCO – lipochitooligosaccharides; LYK – lysine motif domain receptor-like kinase; NSP – nodulation signaling pathway; RAM – required for arbuscular mycorrhization; SYMRK – symbiosis receptor-like kinase
Paper: Arbuscular mycorrhizal fungi – a natural tool to impart abiotic stress tolerance in plants. Ishita Samanta, et al. Plant Signal Behav. 2025 Jul 9;20(1). PMC12243912, F2
Pathway figure: Molecular mechanism of AMF symbiotic relationship with the host plant
